Pathway figure: Human oligodendrocyte precursor cells (hOPCs) incorporate and metabolize nervonic acid
Paper: Naturally Occurring Nervonic Acid Ester Improves Myelin Synthesis by Human Oligodendrocytes. Natalia Lewkowicz, et al. Cells. 2019 Aug;8(8):786. PMC6721595, F1
Candidate Homo sapiens genes, from OCR of the figure and alias matching: MOG, MBP, FIG4

Caption: Human oligodendrocyte precursor cells (hOPCs) incorporate and metabolize nervonic acid. (A) GC/MS lipid profiling of the whole brain tissue revealed that nervonic acid (NA) ester (red arrows) is not synthetized during EAE in contrast to arachidonic acid ester (blue arrows) known for its proinflammatory properties. (B) Human phorbol 12-myristate 13-acetate (PMA)-stimulated MO3.13 cells, as the cellular model of oligodendrocyte progenitor cells (OPC) polarization to mature myelin-producing oligodendrocytes, were used to determine an effect of fish oil mixture (FOM) supplementation on OPC function. LO was used as the negative control. PMA-stimulated MO3.13 cells were incubated with 5% FOM or 5% LO for 72 h. (C middle right panel) Sphingomyelin consists of a phosphocholine head group, sphingosine, and fatty acid esters which are bound via an amide bound to a sphingosine base [,]. Fatty acid esters were detected by the GC/MS method. (C) NA, opposite to palmitic and stearic acid is synthetized de novo by maturating OPCs. Palmitic and stearic acid esters are constitutively presented in hOPCs, and can be directly used for sphingomyelin synthesis or can also be used as substrates for NA synthesis with cis-13-dicosenoic acid as an intermediate product (blue arrows). During FOM supplementation, NA is directly incorporated by hOPCs, while the cis-13-dicosenoic acid-dependent pathway is inhibited (red arrow). The rates of acid esters were measured at three time points (24 h, 48 h, and 72 h) in lyophilisates of hOPCs incubated with FOM or LO or in medium. Data are presented as means ± SD from four independent experiments.
